# UTP diphosphate-lyase (cyclizing; 3',5'-cyclic-UMP-forming)
KEGG reaction R12998

Equation
UTP <=> 3',5'-Cyclic UMP + Diphosphate

Compounds
- Diphosphate (C00013, H4P2O7)
- UTP (C00075, C9H15N2O15P3)
- 3',5'-Cyclic UMP (C22509, C9H11N2O8P)

Pathways
- Pyrimidine metabolism (map00240)

Enzymes
- uridylate cyclase (EC 4.6.1.26)

Orthologs
- uridylate cyclase (pycC, K27603)

References
- Tal N et al. Cyclic CMP and cyclic UMP mediate bacterial immunity against phages. Cell 184:5728-5739.e16 (2021) PMID:34644530
